Equation: an (11Z,14Z,17Z)-icosatrienoyl-containing glycerolipid + 2 Fe(II)-[cytochrome b5] + O2 + 2 H(+) = an (8Z,11Z,14Z,17Z)-eicosatetraenoyl-containing glycerolipid + 2 Fe(III)-[cytochrome b5] + 2 H2O
Left side:
- an (11Z,14Z,17Z)-icosatrienoyl-containing glycerolipid [(11Z,14Z,17Z)-icosatrienoyl-containing glycerolipid]: CHEBI:88253; formula C20H33OR, charge 0; SMILES *C(=O)CCCCCCCCC/C=C\C/C=C\C/C=C\CC
- O2 [dioxygen]: CHEBI:15379; formula O2, charge 0; SMILES O=O
- 2 x Fe(II)-[cytochrome b5]: GENERIC:10438; reactive part Fe(2+) (CHEBI:29033)
- 2 x H(+) [hydron]: CHEBI:15378; formula H, charge 1; SMILES [H+]
Right side:
- an (8Z,11Z,14Z,17Z)-eicosatetraenoyl-containing glycerolipid [ω-3-arachidonoyl-containing glycerolipid]: CHEBI:90082; formula C20H31OR, charge 0; SMILES *C(=O)CCCCCC/C=C\C/C=C\C/C=C\C/C=C\CC
- 2 x Fe(III)-[cytochrome b5]: GENERIC:10439; reactive part Fe(3+) (CHEBI:29034)
- 2 x H2O [water]: CHEBI:15377; formula H2O, charge 0; SMILES O
Reaction SMILES (left to right): *C(=O)CCCCCCCCC/C=C\C/C=C\C/C=C\CC.[Fe+2].[Fe+2].O=O.[H+].[H+]>>*C(=O)CCCCCC/C=C\C/C=C\C/C=C\C/C=C\CC.[Fe+3].[Fe+3].[H]O[H].[H]O[H]
Status: approved, chemically balanced.

Enzymes curated in Swiss-Prot (1 proteins, 1 organisms):
- Euglena gracilis: efd1 (Q9SWQ9; physiological direction left-to-right; curator inference; PMID:10328826)

Literature: PMID:17291553, PMID:10328826

Enzyme classification: EC 1.14.19.4, acyl-lipid (11-3)-desaturase
Gene Ontology function: GO:0102003 acyl-lipid (11-3)-desaturase activity
Cross-references: MetaCyc RXN-16101
Rhea entry RHEA:46796.
